Avermectin B2b aglycone + dTDP-L-oleandrose <=> Avermectin B2b monosaccharide + dTDP
KEGG reaction R06492

[Equation]
Avermectin B2b aglycone + dTDP-L-oleandrose <=> Avermectin B2b monosaccharide + dTDP

[Compounds]
dTDP (C00363, C10H16N2O11P2)
dTDP-L-oleandrose (C11921, C17H28N2O14P2)
Avermectin B2b aglycone (C11955, C33H48O9)
Avermectin B2b monosaccharide (C11957, C40H60O12)

[Substrate-product pairs]
dTDP / dTDP-L-oleandrose (RC00005)
Avermectin B2b aglycone / Avermectin B2b monosaccharide (RC00049)

[Pathways]
Biosynthesis of 12-, 14- and 16-membered macrolides (map00522)

[Enzymes]
(EC 2.4.1.-)

[Orthologs]
dTDP-L-oleandrosyltransferase (aveBI, K14375)

[Comment]
glycosyl transferase,AveB1
